Transcription factor: MYF5 (myogenic factor 5)
Species: Homo sapiens
Database: CollecTRI
Content: signed transcription factor to target gene interactions collected from curated and text-mined resources

Activated targets (10):
- MYOD1 (myogenic differentiation 1): ExTRI, GEREDB, NTNU curated; PMID 10101129, 12500905, 14724123, 14732408, 15367664, 20978076
- IGFBP5 (insulin like growth factor binding protein 5): GEREDB; PMID 16275751
- CDH15 (cadherin 15): GEREDB; PMID 16275751
- DES (desmin): ExTRI, Pavlidis2021, SIGNOR; PMID 8062833, 8382796
- MYCL (MYCL proto-oncogene, bHLH transcription factor): GEREDB; PMID 16275751
- RUNX1 (RUNX family transcription factor 1): GEREDB; PMID 16275751
- MYOG (myogenin): ExTRI, GEREDB, Pavlidis2021; PMID 10548518, 11784084, 1315706, 1341049, 14724123
- NEU1 (neuraminidase 1): TFactS; PMID 14597183
- SP7 (Sp7 transcription factor): ExTRI, GEREDB; PMID 18372333
- VGLL3 (vestigial like family member 3): GEREDB; PMID 19118645

Targets with no sign in the literature, counted as activated by default (18):
- MYF6 (myogenic factor 6): ExTRI; PMID 17948300, 7852366
- PDGFA (platelet derived growth factor subunit A): ExTRI, GEREDB; PMID 11060232
- MEF2A (myocyte enhancer factor 2A): ExTRI; PMID 7852366
- SHH (sonic hedgehog signaling molecule): ExTRI; PMID 15604102
- FASTK (Fas activated serine/threonine kinase): ExTRI; PMID 16316642
- ATP9B (ATPase phospholipid transporting 9B): ExTRI; PMID 11551968
- MYF5 (myogenic factor 5): ExTRI; PMID 11073992, 1341049, 21159776, 24036067
- CCND3 (cyclin D3): ExTRI; PMID 21898542
- FOXE1 (forkhead box E1): ExTRI, NTNU curated; PMID 19192046
- FGF4 (fibroblast growth factor 4): ExTRI; PMID 10985858
- WNT2 (Wnt family member 2): ExTRI; PMID 16936075
- VGLL2 (vestigial like family member 2): ExTRI; PMID 19118645
- PRKACA (protein kinase cAMP-activated catalytic subunit alpha): ExTRI; PMID 8387507
- MYL4 (myosin light chain 4): ExTRI, NTNU curated; PMID 2311584
- RRAD (RRAD, Ras related glycolysis inhibitor and calcium channel regulator): ExTRI; PMID 16221735
- CKM (creatine kinase, M-type): GEREDB; PMID 8816499
- ATP9A (ATPase phospholipid transporting 9A): ExTRI; PMID 11551968
- RHOA (ras homolog family member A): ExTRI; PMID 9658178
